Source: MetaCyc pathway diagram

Processes:
1. NADPH + chanoclavine-I aldehyde + H+ => dihydrochanoclavine-I aldehyde + NADP+
   catalysed by: EasA
2. dihydrochanoclavine-I aldehyde => H2O + 6,8-dimethyl-6,7-didehydroergoline
3. NADH + H+ + 6,8-dimethyl-6,7-didehydroergoline => NAD+ + festuclavine
   catalysed by: 2G17970
4. festuclavine => fumigaclavine B
5. acetyl-CoA + fumigaclavine B => fumigaclavine A + coenzyme A
   catalysed by: fumigaclavine C acetyltransferase
6. DMAPP + fumigaclavine A => diphosphate + fumigaclavine C
   catalysed by: 2G17990 (inhibited by Zn2+, Mn2+)

The pathway described above is: fumigaclavine biosynthesis

Identifier: PWY-7059
